USP53: innate immunity interactions
Curated in InnateDB. Organism: Homo sapiens.

- ARG1 physically associates with USP53 (physical association). anti tag coimmunoprecipitation, epithelial cell, embryonic kidney cell line, PMID 19615732